Organism: Mus musculus
Source: PhosphoSitePlus regulatory sites

Modified sites with a known effect (1):
- S118 phosphorylation: QVKIWRRsFDTPPPP | domain His_Phos_1 | function: protein degradation; molecular association, regulation; ubiquitination | protein binding: MDM2 (induced) | PMID 24567357

Protein: Pgam2 (phosphoglycerate mutase 2)
Protein type: Carbohydrate Metabolism - glycolysis and gluconeogenesis; EC 3.1.3.13; EC 5.4.2.11; EC 5.4.2.4; Isomerase; Phosphatase (non-protein)
UniProt: O70250
